Pathway: chorismate biosynthesis
Organism: Pseudomonas putida (strain W619)

Class: Metabolic intermediate biosynthesis

Sub-pathway: chorismate from D-erythrose 4-phosphate and phosphoenolpyruvate
Step 2 of 7: 3-dehydroquinate synthase, gene aroB (PputW619_0388), UniProt B1J2J5, EC 4.2.3.4
  7-phospho-2-dehydro-3-deoxy-D-arabino-heptonate = 3-dehydroquinate + phosphate [RHEA:21968]
  Cofactors: Co(2+), Zn(2+), NAD(+)
  Location: Cytoplasm
  Evidence for the pathway: by sequence model
Step 7 of 7: Chorismate synthase, gene aroC (PputW619_1438), UniProt B1J4S1, EC 4.2.3.5
  5-O-(1-carboxyvinyl)-3-phosphoshikimate = chorismate + phosphate [RHEA:21020]
  Cofactors: FMNH2
  Function: Catalyzes the anti-1,4-elimination of the C-3 phosphate and the C-6 proR hydrogen from 5-enolpyruvylshikimate-3-phosphate (EPSP) to yield chorismate, which is the branch point compound that serves as the starting substrate for the three terminal pathways of aromatic amino acid biosynthesis. This reaction introduces a second double bond into the aromatic ring system.
  Evidence for the pathway: by sequence model
